RHEA:44936: (9Z,12Z,15Z)-octadecatrienoate + ATP + CoA = (9Z,12Z,15Z)-octadecatrienoyl-CoA + AMP + diphosphate

Left side:
- (9Z,12Z,15Z)-octadecatrienoate [α-linolenate]: CHEBI:32387; formula C18H29O2, charge -1; SMILES CC/C=C\C/C=C\C/C=C\CCCCCCCC(=O)[O-]
- ATP [ATP(4−)]: CHEBI:30616; formula C10H12N5O13P3, charge -4; SMILES Nc1ncnc2c1ncn2[C@@H]1O[C@H](COP(=O)([O-])OP(=O)([O-])OP(=O)([O-])[O-])[C@@H](O)[C@H]1O
- CoA [coenzyme A(4−)]: CHEBI:57287; formula C21H32N7O16P3S, charge -4; SMILES CC(C)(COP(=O)([O-])OP(=O)([O-])OC[C@H]1O[C@@H](n2cnc3c(N)ncnc32)[C@H](O)[C@@H]1OP(=O)([O-])[O-])[C@@H](O)C(=O)NCCC(=O)NCCS
Right side:
- (9Z,12Z,15Z)-octadecatrienoyl-CoA [α-linolenoyl-CoA(4−)]: CHEBI:74034; formula C39H60N7O17P3S, charge -4; SMILES CC/C=C\C/C=C\C/C=C\CCCCCCCC(=O)SCCNC(=O)CCNC(=O)[C@H](O)C(C)(C)COP(=O)([O-])OP(=O)([O-])OC[C@H]1O[C@@H](n2cnc3c(N)ncnc32)[C@H](O)[C@@H]1OP(=O)([O-])[O-]
- AMP [adenosine 5'-monophosphate(2−)]: CHEBI:456215; formula C10H12N5O7P, charge -2; SMILES Nc1ncnc2c1ncn2[C@@H]1O[C@H](COP(=O)([O-])[O-])[C@@H](O)[C@H]1O
- diphosphate [diphosphate(3−)]: CHEBI:33019; formula HO7P2, charge -3; SMILES O=P([O-])([O-])OP(=O)([O-])O
Reaction SMILES (left to right): CC/C=C\C/C=C\C/C=C\CCCCCCCC(=O)[O-].NC1=NC=NC2=C1N=CN2[C@@H]1O[C@H](COP(=O)([O-])OP(=O)([O-])OP(=O)([O-])[O-])[C@@H](O)[C@H]1O.CC(C)(COP(=O)([O-])OP(=O)([O-])OC[C@H]1O[C@@H](N2C=NC3=C2N=CN=C3N)[C@H](O)[C@@H]1OP(=O)([O-])[O-])[C@@H](O)C(=O)NCCC(=O)NCCS>>CC/C=C\C/C=C\C/C=C\CCCCCCCC(=O)SCCNC(=O)CCNC(=O)[C@H](O)C(C)(C)COP(=O)([O-])OP(=O)([O-])OC[C@H]1O[C@@H](N2C=NC3=C2N=CN=C3N)[C@H](O)[C@@H]1OP(=O)([O-])[O-].NC1=NC=NC2=C1N=CN2[C@@H]1O[C@H](COP(=O)([O-])[O-])[C@@H](O)[C@H]1O.O=P([O-])([O-])OP(=O)([O-])O
Status: approved, chemically balanced.
Gene Ontology function: GO:0004467 long-chain fatty acid-CoA ligase activity
Cross-references: Reactome R-HSA-2046085.2
Specific form of: a long-chain fatty acid + ATP + CoA = a long-chain fatty acyl-CoA + AMP + diphosphate (RHEA:15421)

Enzymes curated in Swiss-Prot (30 proteins, 9 organisms):
- Arabidopsis thaliana (Mouse-ear cress): 4CLL9, 4-coumarate--CoA ligase-like 9 (Q84P23; physiological direction left-to-right; experimental; PMID:18267944); LACS7, Long chain acyl-CoA synthetase 7, peroxisomal (Q8LKS5; physiological direction left-to-right; experimental; PMID:12366803); LACS6, Long chain acyl-CoA synthetase 6, peroxisomal (Q8LPS1; physiological direction left-to-right; experimental; PMID:12366803); 4CLL7, 4-coumarate--CoA ligase-like 7 (Q9M0X9; physiological direction left-to-right; experimental; PMID:18267944)
- Homo sapiens (Human): SLC27A2, Long-chain fatty acid transport protein 2 (O14975; physiological direction left-to-right; experimental; PMID:21768100); ACSL4, Long-chain-fatty-acid--CoA ligase 4 (O60488; physiological direction left-to-right; curator inference; PMID:31061331); ACSL3, Fatty acid CoA ligase Acsl3 (O95573; physiological direction left-to-right; by similarity); ACSL1, Long-chain-fatty-acid--CoA ligase 1 (P33121; physiological direction left-to-right; by similarity); ACSBG1, Long-chain-fatty-acid--CoA ligase ACSBG1 (Q96GR2; physiological direction left-to-right; experimental; PMID:12975357); ACSL6, Long-chain-fatty-acid--CoA ligase 6 (Q9UKU0; physiological direction left-to-right; experimental; PMID:34602568); ACSL5, Long-chain-fatty-acid--CoA ligase 5 (Q9ULC5; physiological direction left-to-right; by similarity)
- Mycobacterium avium: mig, Medium-chain acyl-CoA ligase Mig (O33855; physiological direction left-to-right; experimental; PMID:11690636)
- Rattus norvegicus (Rat): Acsl4, Long-chain-fatty-acid--CoA ligase 4 (O35547; physiological direction left-to-right; experimental; PMID:9096315); Acsl5, Long-chain-fatty-acid--CoA ligase 5 (O88813; physiological direction left-to-right; experimental; PMID:9722683); Acsl1, Long-chain-fatty-acid--CoA ligase 1 (P18163; physiological direction left-to-right; by similarity); Acsl6, Long-chain-fatty-acid--CoA ligase 6 (P33124; physiological direction left-to-right; by similarity); Slc27a2, Long-chain fatty acid transport protein 2 (P97524; physiological direction left-to-right; by similarity); Acsl3, Fatty acid CoA ligase Acsl3 (Q63151; physiological direction left-to-right; experimental; PMID:8663269); Acsbg1, Long-chain-fatty-acid--CoA ligase ACSBG1 (Q924N5; physiological direction left-to-right; by similarity)
- Bos taurus (Bovine): ACSBG1, Long-chain-fatty-acid--CoA ligase ACSBG1 (Q2KHW5; physiological direction left-to-right; by similarity)
- Cavia porcellus (Guinea pig): ACSL1, Long-chain-fatty-acid--CoA ligase 1 (Q9JID6; physiological direction left-to-right; by similarity)
- Macaca fascicularis (Crab-eating macaque) (Cynomolgus monkey): ACSBG1, Long-chain-fatty-acid--CoA ligase ACSBG1 (Q4R4P9; physiological direction left-to-right; by similarity)
- Mus musculus (Mouse): Slc27a2, Long-chain fatty acid transport protein 2 (O35488; physiological direction left-to-right; by similarity); Acsl1, Long-chain-fatty-acid--CoA ligase 1 (P41216; physiological direction left-to-right; curator inference; PMID:21245374); Acsl5, Long-chain-fatty-acid--CoA ligase 5 (Q8JZR0; physiological direction left-to-right; by similarity); Acsl6, Long-chain-fatty-acid--CoA ligase 6 (Q91WC3; physiological direction left-to-right; by similarity); Acsbg1, Long-chain-fatty-acid--CoA ligase ACSBG1 (Q99PU5; physiological direction left-to-right; by similarity); Acsl3, Fatty acid CoA ligase Acsl3 (Q9CZW4; physiological direction left-to-right; by similarity); Acsl4, Long-chain-fatty-acid--CoA ligase 4 (Q9QUJ7; physiological direction left-to-right; by similarity)
- Pongo abelii (Sumatran orangutan) (Pongo pygmaeus abelii): ACSL3, Fatty acid CoA ligase Acsl3 (Q5R668; physiological direction left-to-right; by similarity)

Literature: PMID:12366803, PMID:18267944, PMID:9722683, PMID:21768100
